TAGLN (transgelin)
Signalling relations curated in SPIKE. Organism: Homo sapiens.

- Interacts with: CFL1 (Y2H) [PMID 17145710, 17353931]; ACTA1 (IP) [PMID 16189514]; AGR2 (Y2H) [PMID 17145710, 17353931]; GIPC1 (Y2H) [PMID 17145710, 17353931]; S100A9 (IP) [PMID 17353931]